MNXR158604: HMR 3018

Reaction: tricosanoyl-CoA (MNXM1104122) [side 1] = tricosanoyl-CoA (MNXM1104122) [side 2]
Mass and charge balanced. Transport between compartments.
Compounds:
- tricosanoyl-CoA (MNXM1104122; chebi:90118), C44H76N7O17P3S, charge -4, SMILES CCCCCCCCCCCCCCCCCCCCCCC(=O)SCCNC(=O)CCNC(=O)[C@H](O)C(C)(C)COP(=O)([O-])OP(=O)([O-])OC[C@H]1O[C@@H](N2C=NC3=C2N=CN=C3N)[C@H](O)[C@@H]1OP(=O)([O-])[O-]

The same reaction in each source database:
- BiGG HMR_3018 (HMR 3018): Tricosanoyl Coenzyme A [peroxisome] = Tricosanoyl Coenzyme A [cytosol]
- VMH HMR_3018: Tricosanoyl Coenzyme A [cytosol] => Tricosanoyl Coenzyme A [peroxisome]
